Retnla: innate immunity interactions
Curated in InnateDB. Organism: Mus musculus.

Retnla physically interacts with Stat6 (physical interaction; Retnla dna). electrophoretic mobility supershift assay, bone marrow cell line, PMID 12574343